# Fe/S biogenesis protein NfuA
KEGG ortholog K07400
Symbol: nfuA

[Functional classification]
- KEGG Orthology (KO) > Not Included in Pathway or Brite > Unclassified: genetic information processing > Protein processing

[Genes in model organisms]
- Escherichia coli K-12 MG1655: nfuA
- Pseudomonas aeruginosa PAO1: PA1847

[Cross-references]
- COG: COG0316 COG0694

[References]
- Angelini S et al. NfuA, a new factor required for maturing Fe/S proteins in Escherichia coli under oxidative stress and iron starvation conditions. J Biol Chem 283:14084-91 (2008) doi:10.1074/jbc.M709405200
